Superantigens
Homo sapiens, Comparative Toxicogenomics Database, MeSH D018089

Superantigens results in increased expression of mRNA:
- RELA, TLR2 (PMID 34329641)

Superantigens results in increased expression of protein:
- TNFRSF10A, TNFRSF10B (PMID 34329641)

Interactions in context:
- Superantigens results in increased expression of and results in increased secretion of IFNG protein (PMID 34329641)
- Superantigens results in increased expression of and results in increased secretion of [IL12A protein binds to IL12B protein] (PMID 34329641)
- Superantigens results in increased expression of and results in increased secretion of IL2 protein (PMID 34329641)
- Superantigens results in increased expression of and results in increased secretion of TNF protein (PMID 34329641)
- Superantigens results in increased expression of and results in increased secretion of TNFSF10 protein (PMID 34329641)

Effects on cell and tissue processes:
- Superantigens results in increased mature conventional dendritic cell differentiation, in Dendritic Cells (PMID 34329641)
- [Superantigens results in increased mature conventional dendritic cell differentiation] promotes the reaction [Superantigens results in increased expression of and results in increased secretion of IFNG protein], in Leukocytes, Mononuclear (PMID 34329641)
- [Superantigens results in increased mature conventional dendritic cell differentiation] promotes the reaction [Superantigens results in increased expression of and results in increased secretion of IL2 protein], in Leukocytes, Mononuclear (PMID 34329641)
- [Superantigens results in increased mature conventional dendritic cell differentiation] promotes the reaction [Superantigens results in increased expression of and results in increased secretion of TNF protein], in Leukocytes, Mononuclear (PMID 34329641)
- [Superantigens results in increased mature conventional dendritic cell differentiation] promotes the reaction [Superantigens results in increased expression of and results in increased secretion of TNFSF10 protein], in Leukocytes, Mononuclear (PMID 34329641)
- [Superantigens results in increased mature conventional dendritic cell differentiation] promotes the reaction [Superantigens results in increased positive regulation of CD4-positive, alpha-beta T cell activation], in Leukocytes, Mononuclear (PMID 34329641)
- [Superantigens results in increased mature conventional dendritic cell differentiation] promotes the reaction [Superantigens results in increased positive regulation of CD8-positive, alpha-beta T cell activation], in Leukocytes, Mononuclear (PMID 34329641)
- [Superantigens results in increased mature conventional dendritic cell differentiation] results in increased expression of and results in increased secretion of [IL12A protein binds to IL12B protein], in Dendritic Cells (PMID 34329641)
- [Superantigens results in increased mature conventional dendritic cell differentiation] which results in increased expression of and results in increased secretion of IFNG protein, in Dendritic Cells (PMID 34329641)
- [Superantigens results in increased mature conventional dendritic cell differentiation] which results in increased expression of and results in increased secretion of IL2 protein, in Dendritic Cells (PMID 34329641)
- [Superantigens results in increased mature conventional dendritic cell differentiation] which results in increased expression of CD80 protein, in Dendritic Cells (PMID 34329641)
- [Superantigens results in increased mature conventional dendritic cell differentiation] which results in increased expression of CD86 protein, in Dendritic Cells (PMID 34329641)
- [Superantigens results in increased mature conventional dendritic cell differentiation] which results in increased expression of ITGAX protein, in Dendritic Cells (PMID 34329641)
- [Superantigens results in increased positive regulation of cytokine production] which results in increased negative regulation of cell population proliferation, in Ovary, Cell Line, Tumor (PMID 34329641)
- [Superantigens results in increased positive regulation of cytokine production] which results in increased negative regulation of cell population proliferation, in HeLa Cells (PMID 34329641)
- [Superantigens results in increased positive regulation of cytokine production] which results in increased negative regulation of cell population proliferation, in Stomach, Cell Line, Tumor (PMID 34329641)
- [Superantigens results in increased positive regulation of cytokine production] which results in increased negative regulation of cell population proliferation, in A549 Cells (PMID 34329641)
- [Superantigens results in increased positive regulation of cytokine production] which results in increased negative regulation of cell population proliferation, in K562 Cells (PMID 34329641)
- TNFRSF10A protein promotes the reaction [[Superantigens results in increased positive regulation of cytokine production] which results in increased negative regulation of cell population proliferation], in Stomach, Cell Line, Tumor (PMID 34329641)
- TNFRSF10B protein promotes the reaction [[Superantigens results in increased positive regulation of cytokine production] which results in increased negative regulation of cell population proliferation], in Stomach, Cell Line, Tumor (PMID 34329641)
- [Superantigens results in increased positive regulation of cytokine production] which results in increased negative regulation of mitotic cell cycle, in Stomach, Cell Line, Tumor (PMID 34329641)
- [Superantigens results in increased positive regulation of cytokine production] which results in increased positive regulation of apoptotic process, in Stomach, Cell Line, Tumor (PMID 34329641)
- TNFRSF10A protein promotes the reaction [[Superantigens results in increased positive regulation of cytokine production] which results in increased positive regulation of apoptotic process], in Stomach, Cell Line, Tumor (PMID 34329641)
- TNFRSF10B protein promotes the reaction [[Superantigens results in increased positive regulation of cytokine production] which results in increased positive regulation of apoptotic process], in Stomach, Cell Line, Tumor (PMID 34329641)
- Superantigens results in increased positive regulation of CD4-positive, alpha-beta T cell activation, in CD4-Positive T-Lymphocytes (PMID 34329641)
- Superantigens results in increased positive regulation of CD8-positive, alpha-beta T cell activation, in CD8-Positive T-Lymphocytes (PMID 34329641)
- Superantigens results in increased positive regulation of cell population proliferation, in Leukocytes, Mononuclear (PMID 34329641)
- Superantigens results in increased positive regulation of cytokine production, in Leukocytes, Mononuclear (PMID 34329641)
- [Superantigens results in increased positive regulation of cytokine production] which results in increased cleavage of CASP3 protein, in Stomach, Cell Line, Tumor (PMID 34329641)
- [Superantigens results in increased positive regulation of cytokine production] which results in increased cleavage of CASP8 protein, in Stomach, Cell Line, Tumor (PMID 34329641)
- [Superantigens results in increased positive regulation of cytokine production] which results in increased cleavage of PARP1 protein, in Stomach, Cell Line, Tumor (PMID 34329641)
- [Superantigens results in increased positive regulation of cytokine production] which results in increased expression of TNFRSF10A protein, in Stomach, Cell Line, Tumor (PMID 34329641)
- [Superantigens results in increased positive regulation of cytokine production] which results in increased expression of TNFRSF10B protein, in Stomach, Cell Line, Tumor (PMID 34329641)
